A metabolic strategy to enhance long-term survival by Phx1 through stationary phase-specific pyruvate decarboxylases in fission yeast
A metabolic strategy to enhance long-term survival by Phx1 through stationary phase-specific pyruvate decarboxylases in fission yeast. Ji-Yoon Kim, et al. Aging (Albany NY). 2014 Jul;6(7):587-601. PMC4153625, Figure 6

Phx1 increases the long-term (stationary) viability of S. pombe cells via increasing stationary phase-specific pyruvate decarboxylase activities (PDC) through increased synthesis of Pdc201 and Pdc202 proteins and TPP supply (synthesis and transport). Elevation of stationary phase-specific PDC decreases the amount of pyruvate available for TCA cycle and respiration, which generates ROS that inhibits long-term survival during the stationary phase. Overall effects of Phx1 on the respiratory pathway (orange block) are presented with a dashed line. Whether increased production of NAD+ during fermentation contributes to long-term survival is not certain. There is a possibility that Phx1 is regulated negatively by the nutrient-dependent Pka1 and Sck2 kinases, and positively by the stress-activated MAP kinase Sty1. Arrows and cross bars indicate activation and repression, respectively.

Automatic matches of the figure's words to Homo sapiens gene names (unchecked): PDC
